Reaction: 2 Fe(II)-[cytochrome b5] (MNXM1090125) + a (7Z,10Z,13Z,16Z)-docosatetraenoyl-containing glycerolipid (MNXM146704) + O2 (MNXM735438) = 2 Fe(III)-[cytochrome b5] (MNXM1090126) + a (4Z,7Z,10Z,13Z,16Z)-docosapentaenoyl-containing glycerolipid (MNXM146693) + 2 H2O (WATER)
Not balanced or not checked.
Compounds:
- Fe(II)-[cytochrome b5] (MNXM1090125; rheaG:10438)
- a (7Z,10Z,13Z,16Z)-docosatetraenoyl-containing glycerolipid (MNXM146704; chebi:88264), C22H35O*, charge 0, SMILES [*]C(=O)CCCCC/C=C\C/C=C\C/C=C\C/C=C\CCCCC
- O2 (MNXM735438; chebi:15379), O2, charge 0, SMILES O=O
- Fe(III)-[cytochrome b5] (MNXM1090126; rheaG:10439)
- a (4Z,7Z,10Z,13Z,16Z)-docosapentaenoyl-containing glycerolipid (MNXM146693; chebi:88265), C22H33O*, charge 0, SMILES [*]C(=O)CC/C=C\C/C=C\C/C=C\C/C=C\C/C=C\CCCCC
- H2O (WATER; mnx:WATER), H2O, charge 0, SMILES [H]O[H]

The same reaction in each source database:
- Rhea: a (7Z,10Z,13Z,16Z)-docosatetraenoyl-containing glycerolipid + 2 Fe(II)-[cytochrome b5] + O2 + 2 H(+) = a (4Z,7Z,10Z,13Z,16Z)-docosapentaenoyl-containing glycerolipid + 2 Fe(III)-[cytochrome b5] + 2 H2O

Names: acyl-lipid (7-3)-desaturase
EC numbers: 1.14.19.31 (acyl-lipid (7-3)-desaturase)
Source identifiers: Rhea 46256
MetaNetX MNXR168835
